Heterotrimeric GPCR signaling pathway (through G alpha q, PLC beta and ERK cascade) ( GPCR signaling (G alpha q) ) (part 3 of 14)
Source: INOH, through Pathway Commons. Organism: Homo sapiens.
Pathway Commons derived these pairs by rule from the database's reactions. Any PMIDs belong to those reactions, and may not test the pair. Where INOH names a whole class, such as kinases, every member is listed, tested or not.

Relations between its molecules:
Found in complexes with one another: AGTR2, EDN2 [PMID 14734786].
Found in complexes with one another: AGTR2, EDN3 [PMID 14734786].
Found in complexes with one another: AGTR2, EGF [PMID 14734786].
Found in complexes with one another: AGTR2, EPO [PMID 14734786].
Found in complexes with one another: AGTR2, EREG [PMID 14734786].
Found in complexes with one another: AGTR2, FASLG [PMID 14734786].
Found in complexes with one another: AGTR2, FGF1 [PMID 14734786].
Found in complexes with one another: AGTR2, FGF10 [PMID 14734786].
Found in complexes with one another: AGTR2, FGF11 [PMID 14734786].
Found in complexes with one another: AGTR2, FGF13 [PMID 14734786].
Found in complexes with one another: AGTR2, FGF14 [PMID 14734786].
Found in complexes with one another: AGTR2, FGF16 [PMID 14734786].
Found in complexes with one another: AGTR2, FGF17 [PMID 14734786].
Found in complexes with one another: AGTR2, FGF18 [PMID 14734786].
Found in complexes with one another: AGTR2, FGF19 [PMID 14734786].
Found in complexes with one another: AGTR2, FGF2 [PMID 14734786].
Found in complexes with one another: AGTR2, FGF20 [PMID 14734786].
Found in complexes with one another: AGTR2, FGF21 [PMID 14734786].
Found in complexes with one another: AGTR2, FGF22 [PMID 14734786].
Found in complexes with one another: AGTR2, FGF23 [PMID 14734786].
Found in complexes with one another: AGTR2, FGF3 [PMID 14734786].
Found in complexes with one another: AGTR2, FGF4 [PMID 14734786].
Found in complexes with one another: AGTR2, FGF5 [PMID 14734786].
Found in complexes with one another: AGTR2, FGF6 [PMID 14734786].
Found in complexes with one another: AGTR2, FGF7 [PMID 14734786].
Found in complexes with one another: AGTR2, FGF8 [PMID 14734786].
Found in complexes with one another: AGTR2, FGF9 [PMID 14734786].
Found in complexes with one another: AGTR2, FSHB [PMID 14734786].
Found in complexes with one another: AGTR2, GAL [PMID 14734786].
Found in complexes with one another: AGTR2, GAST [PMID 14734786].
Found in complexes with one another: AGTR2, GCG [PMID 14734786].
Found in complexes with one another: AGTR2, GDF10 [PMID 14734786].
Found in complexes with one another: AGTR2, GDF11 [PMID 14734786].
Found in complexes with one another: AGTR2, GDF2 [PMID 14734786].
Found in complexes with one another: AGTR2, GDF3 [PMID 14734786].
Found in complexes with one another: AGTR2, GDF5 [PMID 14734786].
Found in complexes with one another: AGTR2, GDF6 [PMID 14734786].
Found in complexes with one another: AGTR2, GDF7 [PMID 14734786].
Found in complexes with one another: AGTR2, GDF9 [PMID 14734786].
Found in complexes with one another: AGTR2, GDNF [PMID 14734786].
Found in complexes with one another: AGTR2, GH1 [PMID 14734786].
Found in complexes with one another: AGTR2, GHRH [PMID 14734786].
Found in complexes with one another: AGTR2, GIP [PMID 14734786].
Found in complexes with one another: AGTR2, GNRH1 [PMID 14734786].
Found in complexes with one another: AGTR2, GRP [PMID 14734786].
Found in complexes with one another: AGTR2, HBEGF [PMID 14734786].
Found in complexes with one another: AGTR2, HGF [PMID 14734786].
Found in complexes with one another: AGTR2, IFNA1 [PMID 14734786].
Found in complexes with one another: AGTR2, IFNA10 [PMID 14734786].
Found in complexes with one another: AGTR2, IFNA13 [PMID 14734786].
Found in complexes with one another: AGTR2, IFNA14 [PMID 14734786].
Found in complexes with one another: AGTR2, IFNA16 [PMID 14734786].
Found in complexes with one another: AGTR2, IFNA17 [PMID 14734786].
Found in complexes with one another: AGTR2, IFNA2 [PMID 14734786].
Found in complexes with one another: AGTR2, IFNA21 [PMID 14734786].
Found in complexes with one another: AGTR2, IFNA4 [PMID 14734786].
Found in complexes with one another: AGTR2, IFNA5 [PMID 14734786].
Found in complexes with one another: AGTR2, IFNA6 [PMID 14734786].
Found in complexes with one another: AGTR2, IFNA7 [PMID 14734786].
Found in complexes with one another: AGTR2, IFNA8 [PMID 14734786].
Found in complexes with one another: AGTR2, IFNB1 [PMID 14734786].
Found in complexes with one another: AGTR2, IFNG [PMID 14734786].
Found in complexes with one another: AGTR2, IFNW1 [PMID 14734786].
Found in complexes with one another: AGTR2, IGF1 [PMID 14734786].
Found in complexes with one another: AGTR2, IGF2 [PMID 14734786].
Found in complexes with one another: AGTR2, IHH [PMID 14734786].
Found in complexes with one another: AGTR2, IL10 [PMID 14734786].
Found in complexes with one another: AGTR2, IL11 [PMID 14734786].
Found in complexes with one another: AGTR2, IL12A [PMID 14734786].
Found in complexes with one another: AGTR2, IL12B [PMID 14734786].
Found in complexes with one another: AGTR2, IL13 [PMID 14734786].
Found in complexes with one another: AGTR2, IL15 [PMID 14734786].
Found in complexes with one another: AGTR2, IL16 [PMID 14734786].
Found in complexes with one another: AGTR2, IL17A [PMID 14734786].
Found in complexes with one another: AGTR2, IL18 [PMID 14734786].
Found in complexes with one another: AGTR2, IL1A [PMID 14734786].
Found in complexes with one another: AGTR2, IL1B [PMID 14734786].
Found in complexes with one another: AGTR2, IL3 [PMID 14734786].
Found in complexes with one another: AGTR2, IL4 [PMID 14734786].
Found in complexes with one another: AGTR2, IL5 [PMID 14734786].
Found in complexes with one another: AGTR2, IL6 [PMID 14734786].
Found in complexes with one another: AGTR2, IL7 [PMID 14734786].
Found in complexes with one another: AGTR2, IL9 [PMID 14734786].
Found in complexes with one another: AGTR2, INHA [PMID 14734786].
Found in complexes with one another: AGTR2, INHBA [PMID 14734786].
Found in complexes with one another: AGTR2, INHBB [PMID 14734786].
Found in complexes with one another: AGTR2, INHBC [PMID 14734786].
Found in complexes with one another: AGTR2, INHBE [PMID 14734786].
Found in complexes with one another: AGTR2, INS [PMID 14734786].
Found in complexes with one another: AGTR2, JAG1 [PMID 14734786].
Found in complexes with one another: AGTR2, JAG2 [PMID 14734786].
Found in complexes with one another: AGTR2, KITLG [PMID 14734786].
Found in complexes with one another: AGTR2, KNG1 [PMID 14734786].
Found in complexes with one another: AGTR2, LEP [PMID 14734786].
Found in complexes with one another: AGTR2, LHB [PMID 14734786].
Found in complexes with one another: AGTR2, LIF [PMID 14734786].
Found in complexes with one another: AGTR2, LTA [PMID 14734786].
Found in complexes with one another: AGTR2, MLN [PMID 14734786].
Found in complexes with one another: AGTR2, MSTN [PMID 14734786].
Found in complexes with one another: AGTR2, NDP [PMID 14734786].
Found in complexes with one another: AGTR2, NGF [PMID 14734786].
Found in complexes with one another: AGTR2, NODAL [PMID 14734786].
Found in complexes with one another: AGTR2, NPPA [PMID 14734786].
Found in complexes with one another: AGTR2, NPY [PMID 14734786].
Found in complexes with one another: AGTR2, NRG1 [PMID 14734786].
Found in complexes with one another: AGTR2, NRG2 [PMID 14734786].
Found in complexes with one another: AGTR2, NRG3 [PMID 14734786].
Found in complexes with one another: AGTR2, NRG4 [PMID 14734786].
Found in complexes with one another: AGTR2, NTF3 [PMID 14734786].
Found in complexes with one another: AGTR2, NTF4 [PMID 14734786].
Found in complexes with one another: AGTR2, OXT [PMID 14734786].
Found in complexes with one another: AGTR2, PDGFA [PMID 14734786].
Found in complexes with one another: AGTR2, PDGFB [PMID 14734786].
Found in complexes with one another: AGTR2, POMC [PMID 14734786].
Found in complexes with one another: AGTR2, PPY [PMID 14734786].
Found in complexes with one another: AGTR2, PRL [PMID 14734786].
Found in complexes with one another: AGTR2, PRLH [PMID 14734786].
Found in complexes with one another: AGTR2, PYY [PMID 14734786].
Found in complexes with one another: AGTR2, SCT [PMID 14734786].
Found in complexes with one another: AGTR2, SHH [PMID 14734786].
Found in complexes with one another: AGTR2, SST [PMID 14734786].
Found in complexes with one another: AGTR2, TAC1 [PMID 14734786].
Found in complexes with one another: AGTR2, TAC3 [PMID 14734786].
Found in complexes with one another: AGTR2, TGFA [PMID 14734786].
Found in complexes with one another: AGTR2, TGFB1 [PMID 14734786].
Found in complexes with one another: AGTR2, TGFB2 [PMID 14734786].
Found in complexes with one another: AGTR2, TGFB3 [PMID 14734786].
Found in complexes with one another: AGTR2, THPO [PMID 14734786].
Found in complexes with one another: AGTR2, TNF [PMID 14734786].
Found in complexes with one another: AGTR2, TNFSF10 [PMID 14734786].
Found in complexes with one another: AGTR2, TRH [PMID 14734786].
Found in complexes with one another: AGTR2, TSHB [PMID 14734786].
Found in complexes with one another: AGTR2, TXLNA [PMID 14734786].
Found in complexes with one another: AGTR2, VEGFA [PMID 14734786].
Found in complexes with one another: AGTR2, VEGFB [PMID 14734786].
Found in complexes with one another: AGTR2, VEGFC [PMID 14734786].
Found in complexes with one another: AGTR2, VEGFD [PMID 14734786].
Found in complexes with one another: AGTR2, VIP [PMID 14734786].
Found in complexes with one another: AGTR2, WNT1 [PMID 14734786].
Found in complexes with one another: AGTR2, WNT10A [PMID 14734786].
Found in complexes with one another: AGTR2, WNT10B [PMID 14734786].
Found in complexes with one another: AGTR2, WNT11 [PMID 14734786].
Found in complexes with one another: AGTR2, WNT16 [PMID 14734786].
Found in complexes with one another: AGTR2, WNT2 [PMID 14734786].
Found in complexes with one another: AGTR2, WNT2B [PMID 14734786].
Found in complexes with one another: AGTR2, WNT3 [PMID 14734786].
Found in complexes with one another: AGTR2, WNT3A [PMID 14734786].
Found in complexes with one another: AGTR2, WNT4 [PMID 14734786].
Found in complexes with one another: AGTR2, WNT5A [PMID 14734786].
Found in complexes with one another: AGTR2, WNT5B [PMID 14734786].
Found in complexes with one another: AGTR2, WNT6 [PMID 14734786].
Found in complexes with one another: AGTR2, WNT7A [PMID 14734786].
Found in complexes with one another: AGTR2, WNT7B [PMID 14734786].
Found in complexes with one another: AGTR2, WNT8A [PMID 14734786].
Found in complexes with one another: AGTR2, WNT8B [PMID 14734786].
Found in complexes with one another: AGTR2, WNT9A [PMID 14734786].
Found in complexes with one another: AGTR2, WNT9B [PMID 14734786].
Found in complexes with one another: CXCR1, GNAQ, GNB3, GNGT2 [PMID 14734786].
Found in complexes with one another: CXCR1, GNB5 [PMID 14734786].
Found in complexes with one another: AGT, CXCR1 [PMID 14734786].
Found in complexes with one another: AREG, CXCR1 [PMID 14734786].
Found in complexes with one another: AVP, CXCR1 [PMID 14734786].
Found in complexes with one another: BDNF, CXCR1 [PMID 14734786].
Found in complexes with one another: BMP10, CXCR1 [PMID 14734786].
Found in complexes with one another: BMP15, CXCR1 [PMID 14734786].
Found in complexes with one another: BMP2, CXCR1 [PMID 14734786].
Found in complexes with one another: BMP3, CXCR1 [PMID 14734786].
Found in complexes with one another: BMP4, CXCR1 [PMID 14734786].
Found in complexes with one another: BMP5, CXCR1 [PMID 14734786].
Found in complexes with one another: BMP6, CXCR1 [PMID 14734786].
Found in complexes with one another: BMP7, CXCR1 [PMID 14734786].
Found in complexes with one another: BMP8B, CXCR1 [PMID 14734786].
Found in complexes with one another: BTC, CXCR1 [PMID 14734786].
Found in complexes with one another: CALCA, CXCR1 [PMID 14734786].
Found in complexes with one another: CALCB, CXCR1 [PMID 14734786].
Found in complexes with one another: CCK, CXCR1 [PMID 14734786].
Found in complexes with one another: CD40LG, CXCR1 [PMID 14734786, 15561601].
Found in complexes with one another: CD80, CXCR1 [PMID 14734786].
Found in complexes with one another: CD86, CXCR1 [PMID 14734786].
Found in complexes with one another: CGA, CXCR1 [PMID 14734786].
Found in complexes with one another: CRH, CXCR1 [PMID 14734786].
Found in complexes with one another: CSF2, CXCR1 [PMID 14734786, 15561601].
Found in complexes with one another: CSF3, CXCR1 [PMID 14734786, 15561601].
Found in complexes with one another: CXCL8, CXCR1 [PMID 14734786, 15561601].
Found in complexes with one another: CXCR1, DBI [PMID 14734786].
Found in complexes with one another: CXCR1, DHH [PMID 14734786].
Found in complexes with one another: CXCR1, DLL1 [PMID 14734786].
Found in complexes with one another: CXCR1, DLL3 [PMID 14734786].
Found in complexes with one another: CXCR1, DLL4 [PMID 14734786].
Found in complexes with one another: CXCR1, EDN1 [PMID 14734786].
Found in complexes with one another: CXCR1, EDN2 [PMID 14734786].
Found in complexes with one another: CXCR1, EDN3 [PMID 14734786].
Found in complexes with one another: CXCR1, EGF [PMID 14734786].
Found in complexes with one another: CXCR1, EPO [PMID 14734786, 15561601].
Found in complexes with one another: CXCR1, EREG [PMID 14734786].
Found in complexes with one another: CXCR1, FASLG [PMID 14734786, 15561601].
Found in complexes with one another: CXCR1, FGF1 [PMID 14734786].
Found in complexes with one another: CXCR1, FGF10 [PMID 14734786].
Found in complexes with one another: CXCR1, FGF11 [PMID 14734786].
Found in complexes with one another: CXCR1, FGF13 [PMID 14734786].
Found in complexes with one another: CXCR1, FGF14 [PMID 14734786].
Found in complexes with one another: CXCR1, FGF16 [PMID 14734786].
Found in complexes with one another: CXCR1, FGF17 [PMID 14734786].
Found in complexes with one another: CXCR1, FGF18 [PMID 14734786].
Found in complexes with one another: CXCR1, FGF19 [PMID 14734786].
Found in complexes with one another: CXCR1, FGF2 [PMID 14734786].
Found in complexes with one another: CXCR1, FGF20 [PMID 14734786].
Found in complexes with one another: CXCR1, FGF21 [PMID 14734786].
Found in complexes with one another: CXCR1, FGF22 [PMID 14734786].
Found in complexes with one another: CXCR1, FGF23 [PMID 14734786].
Found in complexes with one another: CXCR1, FGF3 [PMID 14734786].
Found in complexes with one another: CXCR1, FGF4 [PMID 14734786].
Found in complexes with one another: CXCR1, FGF5 [PMID 14734786].
Found in complexes with one another: CXCR1, FGF6 [PMID 14734786].
Found in complexes with one another: CXCR1, FGF7 [PMID 14734786].
Found in complexes with one another: CXCR1, FGF8 [PMID 14734786].
Found in complexes with one another: CXCR1, FGF9 [PMID 14734786].
Found in complexes with one another: CXCR1, FSHB [PMID 14734786].
Found in complexes with one another: CXCR1, GAL [PMID 14734786].
Found in complexes with one another: CXCR1, GAST [PMID 14734786].
Found in complexes with one another: CXCR1, GCG [PMID 14734786].
Found in complexes with one another: CXCR1, GDF10 [PMID 14734786].
Found in complexes with one another: CXCR1, GDF11 [PMID 14734786].
Found in complexes with one another: CXCR1, GDF2 [PMID 14734786].
Found in complexes with one another: CXCR1, GDF3 [PMID 14734786].
Found in complexes with one another: CXCR1, GDF5 [PMID 14734786].
Found in complexes with one another: CXCR1, GDF6 [PMID 14734786].
Found in complexes with one another: CXCR1, GDF7 [PMID 14734786].
Found in complexes with one another: CXCR1, GDF9 [PMID 14734786].
Found in complexes with one another: CXCR1, GDNF [PMID 14734786].
Found in complexes with one another: CXCR1, GH1 [PMID 14734786].
Found in complexes with one another: CXCR1, GHRH [PMID 14734786].
Found in complexes with one another: CXCR1, GIP [PMID 14734786].
Found in complexes with one another: CXCR1, GNRH1 [PMID 14734786].
Found in complexes with one another: CXCR1, GRP [PMID 14734786].
Found in complexes with one another: CXCR1, HBEGF [PMID 14734786].
Found in complexes with one another: CXCR1, HGF [PMID 14734786].
Found in complexes with one another: CXCR1, IFNA1 [PMID 14734786, 15561601].
Found in complexes with one another: CXCR1, IFNA10 [PMID 14734786, 15561601].
Found in complexes with one another: CXCR1, IFNA13 [PMID 14734786, 15561601].
Found in complexes with one another: CXCR1, IFNA14 [PMID 14734786, 15561601].
Found in complexes with one another: CXCR1, IFNA16 [PMID 14734786, 15561601].
Found in complexes with one another: CXCR1, IFNA17 [PMID 14734786, 15561601].
Found in complexes with one another: CXCR1, IFNA2 [PMID 14734786, 15561601].
Found in complexes with one another: CXCR1, IFNA21 [PMID 14734786, 15561601].
Found in complexes with one another: CXCR1, IFNA4 [PMID 14734786, 15561601].
Found in complexes with one another: CXCR1, IFNA5 [PMID 14734786, 15561601].
Found in complexes with one another: CXCR1, IFNA6 [PMID 14734786, 15561601].
Found in complexes with one another: CXCR1, IFNA7 [PMID 14734786, 15561601].
Found in complexes with one another: CXCR1, IFNA8 [PMID 14734786, 15561601].
Found in complexes with one another: CXCR1, IFNB1 [PMID 14734786, 15561601].
Found in complexes with one another: CXCR1, IFNG [PMID 14734786, 15561601].
Found in complexes with one another: CXCR1, IFNW1 [PMID 14734786, 15561601].
Found in complexes with one another: CXCR1, IGF1 [PMID 14734786].
Found in complexes with one another: CXCR1, IGF2 [PMID 14734786].
Found in complexes with one another: CXCR1, IHH [PMID 14734786].
Found in complexes with one another: CXCR1, IL10 [PMID 14734786, 15561601].
Found in complexes with one another: CXCR1, IL11 [PMID 14734786, 15561601].
Found in complexes with one another: CXCR1, IL12A [PMID 14734786, 15561601].
Found in complexes with one another: CXCR1, IL12B [PMID 14734786, 15561601].
Found in complexes with one another: CXCR1, IL13 [PMID 14734786, 15561601].
Found in complexes with one another: CXCR1, IL15 [PMID 14734786, 15561601].
Found in complexes with one another: CXCR1, IL16 [PMID 14734786, 15561601].
Found in complexes with one another: CXCR1, IL17A [PMID 14734786, 15561601].
Found in complexes with one another: CXCR1, IL18 [PMID 14734786, 15561601].
Found in complexes with one another: CXCR1, IL1A [PMID 14734786, 15561601].
Found in complexes with one another: CXCR1, IL1B [PMID 14734786, 15561601].
Found in complexes with one another: CXCR1, IL3 [PMID 14734786, 15561601].
Found in complexes with one another: CXCR1, IL4 [PMID 14734786, 15561601].
Found in complexes with one another: CXCR1, IL5 [PMID 14734786, 15561601].
Found in complexes with one another: CXCR1, IL6 [PMID 14734786, 15561601].
Found in complexes with one another: CXCR1, IL7 [PMID 14734786, 15561601].
Found in complexes with one another: CXCR1, IL9 [PMID 14734786, 15561601].
Found in complexes with one another: CXCR1, INHA [PMID 14734786].
Found in complexes with one another: CXCR1, INHBA [PMID 14734786].
Found in complexes with one another: CXCR1, INHBB [PMID 14734786].
Found in complexes with one another: CXCR1, INHBC [PMID 14734786].
Found in complexes with one another: CXCR1, INHBE [PMID 14734786].
Found in complexes with one another: CXCR1, INS [PMID 14734786].
Found in complexes with one another: CXCR1, JAG1 [PMID 14734786].
Found in complexes with one another: CXCR1, JAG2 [PMID 14734786].
Found in complexes with one another: CXCR1, KITLG [PMID 14734786, 15561601].
Found in complexes with one another: CXCR1, KNG1 [PMID 14734786].
Found in complexes with one another: CXCR1, LEP [PMID 14734786].
Found in complexes with one another: CXCR1, LHB [PMID 14734786].
Found in complexes with one another: CXCR1, LIF [PMID 14734786, 15561601].
Found in complexes with one another: CXCR1, LTA [PMID 14734786, 15561601].
Found in complexes with one another: CXCR1, MLN [PMID 14734786].
Found in complexes with one another: CXCR1, MSTN [PMID 14734786].
Found in complexes with one another: CXCR1, NDP [PMID 14734786].
Found in complexes with one another: CXCR1, NGF [PMID 14734786].
Found in complexes with one another: CXCR1, NODAL [PMID 14734786].
Found in complexes with one another: CXCR1, NPPA [PMID 14734786].
Found in complexes with one another: CXCR1, NPY [PMID 14734786].
Found in complexes with one another: CXCR1, NRG1 [PMID 14734786].
Found in complexes with one another: CXCR1, NRG2 [PMID 14734786].
Found in complexes with one another: CXCR1, NRG3 [PMID 14734786].
Found in complexes with one another: CXCR1, NRG4 [PMID 14734786].
Found in complexes with one another: CXCR1, NTF3 [PMID 14734786].
Found in complexes with one another: CXCR1, NTF4 [PMID 14734786].
Found in complexes with one another: CXCR1, OXT [PMID 14734786].
Found in complexes with one another: CXCR1, PDGFA [PMID 14734786].
Found in complexes with one another: CXCR1, PDGFB [PMID 14734786].
Found in complexes with one another: CXCR1, POMC [PMID 14734786].
Found in complexes with one another: CXCR1, PPY [PMID 14734786].
Found in complexes with one another: CXCR1, PRL [PMID 14734786].
Found in complexes with one another: CXCR1, PRLH [PMID 14734786].
Found in complexes with one another: CXCR1, PYY [PMID 14734786].
Found in complexes with one another: CXCR1, SCT [PMID 14734786].
Found in complexes with one another: CXCR1, SHH [PMID 14734786].
Found in complexes with one another: CXCR1, SST [PMID 14734786].
Found in complexes with one another: CXCR1, TAC1 [PMID 14734786].
Found in complexes with one another: CXCR1, TAC3 [PMID 14734786].
Found in complexes with one another: CXCR1, TGFA [PMID 14734786].
Found in complexes with one another: CXCR1, TGFB1 [PMID 14734786].
Found in complexes with one another: CXCR1, TGFB2 [PMID 14734786].
Found in complexes with one another: CXCR1, TGFB3 [PMID 14734786].
Found in complexes with one another: CXCR1, THPO [PMID 14734786, 15561601].
Found in complexes with one another: CXCR1, TNF [PMID 14734786, 15561601].
Found in complexes with one another: CXCR1, TNFSF10 [PMID 14734786, 15561601].
Found in complexes with one another: CXCR1, TRH [PMID 14734786].
Found in complexes with one another: CXCR1, TSHB [PMID 14734786].
Found in complexes with one another: CXCR1, TXLNA [PMID 14734786, 15561601].
Found in complexes with one another: CXCR1, VEGFA [PMID 14734786].
Found in complexes with one another: CXCR1, VEGFB [PMID 14734786].
Found in complexes with one another: CXCR1, VEGFC [PMID 14734786].
Found in complexes with one another: CXCR1, VEGFD [PMID 14734786].
Found in complexes with one another: CXCR1, VIP [PMID 14734786].
Found in complexes with one another: CXCR1, WNT1 [PMID 14734786].
Found in complexes with one another: CXCR1, WNT10A [PMID 14734786].
Found in complexes with one another: CXCR1, WNT10B [PMID 14734786].
Found in complexes with one another: CXCR1, WNT11 [PMID 14734786].
Found in complexes with one another: CXCR1, WNT16 [PMID 14734786].
Found in complexes with one another: CXCR1, WNT2 [PMID 14734786].
Found in complexes with one another: CXCR1, WNT2B [PMID 14734786].
Found in complexes with one another: CXCR1, WNT3 [PMID 14734786].
Found in complexes with one another: CXCR1, WNT3A [PMID 14734786].
Found in complexes with one another: CXCR1, WNT4 [PMID 14734786].
Found in complexes with one another: CXCR1, WNT5A [PMID 14734786].
Found in complexes with one another: CXCR1, WNT5B [PMID 14734786].
Found in complexes with one another: CXCR1, WNT6 [PMID 14734786].
Found in complexes with one another: CXCR1, WNT7A [PMID 14734786].
Found in complexes with one another: CXCR1, WNT7B [PMID 14734786].
Found in complexes with one another: CXCR1, WNT8A [PMID 14734786].
Found in complexes with one another: CXCR1, WNT8B [PMID 14734786].
Found in complexes with one another: CXCR1, WNT9A [PMID 14734786].
Found in complexes with one another: CXCR1, WNT9B [PMID 14734786].
Found in complexes with one another: CXCR2, GNAQ, GNB3, GNGT2 [PMID 14734786].
Found in complexes with one another: CXCR2, GNB5 [PMID 14734786].
Found in complexes with one another: AGT, CXCR2 [PMID 14734786].
Found in complexes with one another: AREG, CXCR2 [PMID 14734786].
Found in complexes with one another: AVP, CXCR2 [PMID 14734786].
Found in complexes with one another: BDNF, CXCR2 [PMID 14734786].
Found in complexes with one another: BMP10, CXCR2 [PMID 14734786].
Found in complexes with one another: BMP15, CXCR2 [PMID 14734786].
Found in complexes with one another: BMP2, CXCR2 [PMID 14734786].
Found in complexes with one another: BMP3, CXCR2 [PMID 14734786].
Found in complexes with one another: BMP4, CXCR2 [PMID 14734786].
Found in complexes with one another: BMP5, CXCR2 [PMID 14734786].
Found in complexes with one another: BMP6, CXCR2 [PMID 14734786].
Found in complexes with one another: BMP7, CXCR2 [PMID 14734786].
Found in complexes with one another: BMP8B, CXCR2 [PMID 14734786].
Found in complexes with one another: BTC, CXCR2 [PMID 14734786].
Found in complexes with one another: CALCA, CXCR2 [PMID 14734786].
Found in complexes with one another: CALCB, CXCR2 [PMID 14734786].
Found in complexes with one another: CCK, CXCR2 [PMID 14734786].
Found in complexes with one another: CD40LG, CXCR2 [PMID 14734786, 15561601].
Found in complexes with one another: CD80, CXCR2 [PMID 14734786].
Found in complexes with one another: CD86, CXCR2 [PMID 14734786].
Found in complexes with one another: CGA, CXCR2 [PMID 14734786].
Found in complexes with one another: CRH, CXCR2 [PMID 14734786].
Found in complexes with one another: CSF2, CXCR2 [PMID 14734786, 15561601].
Found in complexes with one another: CSF3, CXCR2 [PMID 14734786, 15561601].
Found in complexes with one another: CXCL8, CXCR2 [PMID 14734786, 15561601].
Found in complexes with one another: CXCR2, DBI [PMID 14734786].
Found in complexes with one another: CXCR2, DHH [PMID 14734786].
Found in complexes with one another: CXCR2, DLL1 [PMID 14734786].
Found in complexes with one another: CXCR2, DLL3 [PMID 14734786].
Found in complexes with one another: CXCR2, DLL4 [PMID 14734786].
Found in complexes with one another: CXCR2, EDN1 [PMID 14734786].
Found in complexes with one another: CXCR2, EDN2 [PMID 14734786].
Found in complexes with one another: CXCR2, EDN3 [PMID 14734786].
Found in complexes with one another: CXCR2, EGF [PMID 14734786].
Found in complexes with one another: CXCR2, EPO [PMID 14734786, 15561601].
Found in complexes with one another: CXCR2, EREG [PMID 14734786].
Found in complexes with one another: CXCR2, FASLG [PMID 14734786, 15561601].
Found in complexes with one another: CXCR2, FGF1 [PMID 14734786].
Found in complexes with one another: CXCR2, FGF10 [PMID 14734786].
Found in complexes with one another: CXCR2, FGF11 [PMID 14734786].
Found in complexes with one another: CXCR2, FGF13 [PMID 14734786].
Found in complexes with one another: CXCR2, FGF14 [PMID 14734786].
Found in complexes with one another: CXCR2, FGF16 [PMID 14734786].
Found in complexes with one another: CXCR2, FGF17 [PMID 14734786].
Found in complexes with one another: CXCR2, FGF18 [PMID 14734786].
Found in complexes with one another: CXCR2, FGF19 [PMID 14734786].
Found in complexes with one another: CXCR2, FGF2 [PMID 14734786].
Found in complexes with one another: CXCR2, FGF20 [PMID 14734786].
Found in complexes with one another: CXCR2, FGF21 [PMID 14734786].
Found in complexes with one another: CXCR2, FGF22 [PMID 14734786].
Found in complexes with one another: CXCR2, FGF23 [PMID 14734786].
Found in complexes with one another: CXCR2, FGF3 [PMID 14734786].
Found in complexes with one another: CXCR2, FGF4 [PMID 14734786].
Found in complexes with one another: CXCR2, FGF5 [PMID 14734786].
Found in complexes with one another: CXCR2, FGF6 [PMID 14734786].
Found in complexes with one another: CXCR2, FGF7 [PMID 14734786].
Found in complexes with one another: CXCR2, FGF8 [PMID 14734786].
Found in complexes with one another: CXCR2, FGF9 [PMID 14734786].
Found in complexes with one another: CXCR2, FSHB [PMID 14734786].
Found in complexes with one another: CXCR2, GAL [PMID 14734786].
Found in complexes with one another: CXCR2, GAST [PMID 14734786].
Found in complexes with one another: CXCR2, GCG [PMID 14734786].
Found in complexes with one another: CXCR2, GDF10 [PMID 14734786].
Found in complexes with one another: CXCR2, GDF11 [PMID 14734786].